ROS-FOXO pathway as a regulator of aging and age-related diseases
Forkhead Homeobox Type O Transcription Factors in the Responses to Oxidative Stress. Peter Storz. Antioxid Redox Signal. 2011 Feb 15;14(4):593-605. PMC3038124, F8

ROS-FOXO pathway as a regulator of aging and age-related diseases. In response to oxidative stress, FOXO transcription factors were implicated in regulating aging and contributing to multiple age-related diseases. One potential mechanism of how FOXOs impact these processes is by increasing the antioxidant capacity of cells or inducing cell death.

Automatic matches of the figure's words to Homo sapiens gene names (unchecked): FOXO4, FOXO1, FOXO6, FOXO3
